arsenite to oxygen electron transfer (MetaCyc pathway; reactions matched in BKMS-react)

- cytochrome-c oxidase (EC 7.1.1.9) [Homo sapiens MT-CO1, MT-CO2, MT-CO3; Mus musculus Mtco1, Mt-co2, mt-Co3; Saccharomyces cerevisiae S288C COX1, COX2, COX3; Arabidopsis thaliana COX1, COX2, COX3; Bacillus subtilis subsp. subtilis str. 168 ctaD, ctaC, ctaE, ctaF]: H+ + dioxygen + reduced c-type cytochrome = H+ + H2O + oxidized c-type cytochrome
   note: natural substrates, generic, protein
   ids: MetaCyc CYTOCHROME-C-OXIDASE-RXN
- arsenate reductase (cytochrome c) (EC 1.20.2.1): reduced c-type cytochrome + H+ + arsenate = oxidized c-type cytochrome + arsenous acid + H2O
   note: natural substrates, generic, protein
   ids: MetaCyc RXN-12586
Gene names in square brackets are Swiss-Prot proteins with that EC number.